Caption: The amyloidogenic pathway of APP. The amyloidogenic pathway involves the sequential cleavage of APP by β-secretase, which releases the soluble ectodomain sAPPβ. The remaining C99 fragment of APP is then cleaved by γ-secretase, resulting in the formation of the Aβ peptide. Due to its high propensity to aggregate, Aβ peptide oligomerizes, accumulates, and forms amyloid senile plaques, in turn leading to the documented alterations in Alzheimer’s disease. Aβ amyloid-β, AICD amyloid precursor protein intracellular domain, APP amyloid precursor protein, sAPPβ soluble peptide APPβ
Paper: A Close Look at BACE1 Inhibitors for Alzheimer’s Disease Treatment. Brati Das, et al. CNS Drugs. ;33(3):251-263. PMC7330928, F1
Pathway figure: Amyloidogenic pathway of APP
